Organisms with evidence: not recorded in this copy
Source: MetaCyc

Reaction steps:
1. quercetin 3,4'-O-diglucoside + H2O => quercetin 4'-O-glucoside + D-glucopyranose + H+ (EC 3.2.1.-)
   enzyme: quercetin-3,4'-O-diglucoside β-glucosidase, gene not recorded (protein quercetin-3-O-β-glucosidase)
2. quercetin 4'-O-glucoside + H2O => quercetin + D-glucopyranose (EC 3.2.1.62)
   enzyme: quercetin-4'-O-β-glucosidase, gene not recorded

The pathway described above is: quercetin glucoside degradation (Allium)

Identifier: PWY-7133
Pathway class: Flavonoid Degradation
Linked pathways: quercetin 3,4'-O-diglucoside -> quercetin glucoside biosynthesis (Allium)
Expected taxonomic range: Spermatophyta
Expected taxonomic range: Spermatophyta
